Reaction: D-glucose (MNXM1364061) + beta-D-cellohexaose (MNXM736496) = Celloheptaose (MNXM730822) + H2O (WATER)
Not balanced or not checked.
Compounds:
- D-glucose (MNXM1364061; chebi:4167), C6H12O6, charge 0, SMILES OC[C@H]1OC(O)[C@H](O)[C@@H](O)[C@@H]1O
- beta-D-cellohexaose (MNXM736496; chebi:49533), C36H62O31, charge 0, SMILES OC[C@H]1O[C@@H](O[C@H]2[C@H](O)[C@@H](O)[C@H](O[C@H]3[C@H](O)[C@@H](O)[C@H](O[C@H]4[C@H](O)[C@@H](O)[C@H](O[C@H]5[C@H](O)[C@@H](O)[C@H](O[C@H]6[C@H](O)[C@@H](O)[C@H](O)O[C@@H]6CO)O[C@@H]5CO)O[C@@H]4CO)O[C@@H]3CO)O[C@@H]2CO)[C@H](O)[C@@H](O)[C@@H]1O
- Celloheptaose (MNXM730822; keggG:G01455)
- H2O (WATER; mnx:WATER), H2O, charge 0, SMILES [H]O[H]

The same reaction in each source database:
- KEGG: Celloheptaose + H2O <=> Cellohexaose + D-Glucose

Names: glucan 1,4-beta-glucosidase
EC numbers: 3.2.1.74 (glucan 1,4-beta-glucosidase)
Source identifiers: KEGG R06108
MetaNetX MNXR149145
